Relations of Homo sapiens CPA1 in Comparative Toxicogenomics Database, through Pathway Commons
This database curates links between chemicals and genes. Its gene-to-gene pairs are inferred by rule, often only because both genes are linked to the same chemical, so the cited papers may not show a direct effect.

CPA1 has its expression controlled by PPARA [PMID 19710929].
CPA1 is affected by Aflatoxin B2 alpha [PMID 30157460]; benzo[a]pyrene [PMID 30157460]; bis(2-ethylhexyl) phthalate [PMID 28412506]; bisphenol A [PMID 31601247]; genistein [PMID 15901920, 23019147]; pirinixic acid [PMID 19710929]; triclosan [PMID 30510588].